MNXR99162: Fatty acid CoA ligase Iso C171

Reaction: diphosphate (MNXM11) + Iso C171 CoA (MNXM168012) + AMP (MNXM728294) = ATP (MNXM3) + CoA (MNXM727276) + Fatty acid (Iso-C17:1) (MNXM8602)
Not balanced or not checked.

The same reaction in each source database:
- BiGG FACOAL171_ISO (Fatty acid CoA ligase Iso C171): AMP C10H12N5O7P + Diphosphate + Iso C171 CoA C38H62N7O17P3S1 = ATP C10H12N5O13P3 + Coenzyme A + Fatty acid (Iso-C17:1)
